Equation: (2E,6E,10E)-geranylgeranyl diphosphate = phomopsene + diphosphate
Participants:
- (2E,6E,10E)-geranylgeranyl diphosphate [2-trans,6-trans,10-trans-geranylgeranyl diphosphate(3−)]: CHEBI:58756; formula C20H33O7P2, charge -3; SMILES CC(C)=CCC/C(C)=C/CC/C(C)=C/CC/C(C)=C/COP(=O)([O-])OP(=O)([O-])[O-]
- phomopsene: CHEBI:156237; formula C20H32, charge 0; SMILES CC1=C2CC[C@H](C)[C@]23C[C@@]2(C)CCC(C)(C)[C@H]2[C@@H]3CC1
- diphosphate [diphosphate(3−)]: CHEBI:33019; formula HO7P2, charge -3; SMILES O=P([O-])([O-])OP(=O)([O-])O
Reaction SMILES (left to right): CC(C)=CCC/C(C)=C/CC/C(C)=C/CC/C(C)=C/COP(=O)([O-])OP(=O)([O-])[O-]>>[H][C@@]12CCC(C)=C3CC[C@H](C)[C@]31C[C@@]1(C)CCC(C)(C)[C@]12[H].O=P([O-])([O-])OP(=O)([O-])O
Status: approved, chemically balanced.

Enzymes curated in Swiss-Prot (1 proteins, 1 organisms):
- Allokutzneria albata (Kibdelosporangium albatum): SAMN04489726_3184 (A0A1G9VRW7; physiological direction left-to-right; experimental; PMID:29758116)

Literature: PMID:19161275, PMID:29758116

Enzyme classification: EC 4.2.3.222, phomopsene synthase
Cross-references: MetaCyc RXN-17085
Rhea entry RHEA:64856.
